Pathway figure: Proposed biosynthetic pathway of the NCZs and putative functional assignment of the ncz proteins
Paper: Cloning, Sequencing, and Functional Analysis of an Iterative Type I Polyketide Synthase Gene Cluster for Biosynthesis of the Antitumor Chlorinated Polyenone Neocarzilin in “Streptomyces carzinostaticus”. Miyuki Otsuka, et al. Antimicrob Agents Chemother. 2004 Sep;48(9):3468-3476. PMC514772, F5

Caption: Proposed biosynthetic pathway of the NCZs and putative functional assignment of the ncz proteins. Me, methyl group; Et, ethyl group; SPKS, PKS bound; SCoA, CoA bound.
